Pathway figure: Mechanisms underlying the biological effects of polyphenols
Paper: Dietary Polyphenols as Modulators of Brain Functions: Biological Actions and Molecular Mechanisms Underpinning Their Beneficial Effects. David Vauzour. Oxid Med Cell Longev. 2012;2012:914273. PMC3372091, F3
Automatic matches of the figure's words to Homo sapiens gene names (unchecked): IL16, BDNF, KEAP1
Automatic matches of the figure's words to Mus musculus gene names (unchecked): Il16, Bdnf, Keap1, 106821731

Caption: Mechanisms underlying the biological effects of polyphenols. Polyphenols and their in vivo metabolites activate cellular stress-response pathways resulting in the upregulation of neuroprotective genes. For example, both PKC and ERK can activate the nuclear factor erythroid 2-related factor 2 (Nrf2). Nrf2 then translocates to the nucleus and binds to the antioxidant response element (ARE) in genes that encode cytoprotective proteins such as antioxidant enzymes (AOE) and phase 2 (Ph2) enzymes. The transcription factor cAMP-response-element-binding protein (CREB) is also activated by ERK, which induces the expression of brain-derived neurotrophic factor (BDNF), a mediator of neurohormesis. In addition, polyphenols can also regulate the transcription factor NF-κB, which can mediate adaptive cellular stress responses by reducing the expression of inflammatory cytokines. Activated SIRT1 may also inhibit NF-κB and so can reduce the cellular stress response. Another important pathway activated by metabolic and oxidative stress involves transcription factors of the forkhead (FoxO) family, which modulate genes that encode antioxidant enzymes and other stress-response proteins.
